# FANCL
Type: protein
Organism: Homo sapiens
Identifier: Q9NW38
Protein name: E3 ubiquitin-protein ligase FANCL

Targets:
1. FANCL is a component of Fanconi anemia core complex (complex). PMID 17396147
2. FANCL up-regulates the activity of CTNNB1 by ubiquitination. PMID 22653977
3. FANCL up-regulates the activity of FANCD2 by ubiquitination; acting in Fanconi anemia core complex. PMID 18985065, PMID 17396147
4. FANCL up-regulates the activity of FANCI by ubiquitination; acting in Fanconi anemia core complex. PMID 18985065
5. FANCL down-regulates the quantity of UBE2T by ubiquitination. PMID 16916645